Caption: The putative role of RD3 in preventing two different types of rapid photoreceptor degeneration.A, in normal photoreceptors, RD3 plays a dual role: (i) it facilitates RetGC delivery to the outer segment and (ii) protects the cells against aberrant activation of guanylyl cyclase in the inner segment until the enzyme reaches its destination in the outer segment, where GCAPs displace RD3 and control RetGC activity via Ca2+ feedback. B, in RD3-deficient photoreceptors such as in rd3 mice and LCA12 patients, the RetGC content sharply declines and the production of cGMP in the outer segment becomes insufficient to maintain the normal inward current through CNG channels, which reduces responses to light and possibly provokes a slow component of the degenerative process. The remaining RetGC is no longer protected against aberrant activation by GCAPs, and such activation causes rapid degeneration of the RD3-deficient photoreceptors. C, in photoreceptors expressing GUCY2D dominant gain-of-function mutations (RetGC1∗), such as CORD6-linked mutation R838S, the higher affinity of the RetGC1∗ for GCAP causes a “phototransduction disease” by deregulating the suppression of the RetGC1∗ activity by Ca2+ in the outer segment, which in turn causes excessive cGMP production and abnormal elevation of Ca2+ influx in the dark, promoting the apoptotic process. The increased affinity of RetGC1∗ for GCAP also hinders RetGC1∗ silencing by RD3. The aberrant stimulation of the cyclase, possibly in the inner segment, activates the secondary pathway of degeneration, similarly to that in RD3-deficient photoreceptors. D, the increase of RD3 levels by overexpressing RD3GFP enables RD3 to compete with GCAPs for RetGC1∗ more effectively and offsets the secondary, RD3-related, pathway of the apoptosis. Therefore, the dominant photoreceptor degeneration driven now only by the primary apoptotic pathway of deregulated Ca2+ feedback in R838S+ outer segment becomes slower. CNG, cyclic nucleotide–gated; CORD6, cone–rod dystrophy 6; GCAP, guanylyl cyclase–activating protein; RD3, retinal degeneration-3 protein; RetGC, the retinal membrane guanylyl cyclase.
Paper: Retinal degeneration-3 protein attenuates photoreceptor degeneration in transgenic mice expressing dominant mutation of human retinal guanylyl cyclase. Igor V. Peshenko, et al. J Biol Chem. 2021 Oct;297(4):101201. PMC8517212, F9
Pathway figure: Retinal degeneration-3 protein attenuates photoreceptor degeneration in transgenic mice expressing dominant mutation of human retinal guanylyl cyclase
